Reaction: 1-20:5(5Z,8Z,11Z,14Z,17Z)-2-lysophosphatidylethanolamine + Triacylglycerol (16:0/16:0/16:0) = Phosphatidylethanolamine(20:5(5Z,8Z,11Z,14Z,17Z)/16:0) + 1,2-dihexadecanoyl-sn-glycerol
Not balanced or not checked.

The same reaction in each source database:
- BiGG: 1-20:5(5Z,8Z,11Z,14Z,17Z)-2-lysophosphatidylethanolamine + Triacylglycerol (16:0/16:0/16:0) = 1,2-Diacyl-sn-glycerol (dihexadecanoyl, n-C16:0) + Phosphatidylethanolamine(20:5(5Z,8Z,11Z,14Z,17Z)/16:0)

Names: Phospholipid: diacylglycerol acyltransferase (16:0/16:0/16:0)

Source identifiers: BiGG PLDAGAT_PALM_PALM_PALM_PE_14_c
MetaNetX MNXR162088
